The Mistic (Mistic) Family (TC 9.A.66)

Transporter Classification Database family. Class 9: Incompletely Characterized Transport Systems; subclass 9.A: Recognized transporters of unknown biochemical mechanism. 3 transport systems.

9.A.66.1.1  MisticBacilliMistic of Bacillus subtilis (AAX20121)
Substrates: protein polypeptide chain
Protein: mstX (Q5BU39) - Protein mistic - Bacillus subtilis (strain 168) - Cell membrane / Multi-pass membrane protein
Structures: 1YGM
PMIDs: 9274030, 15731457, 9384377
Pfam: PF11458

9.A.66.1.2  Membrane-integrating protein, MstX of 82 aas
Example: MstX of Oceanobacillus picturae
Substrates: protein polypeptide chain
Protein: W9AE99 - Membrane-integrating protein MstX - Oceanobacillus picturae

9.A.66.1.3  MstX of 82 aas
Example: MstX of Fictibacillus macauensis
Substrates: molecule
Protein: I8AJB9 - Uncharacterized protein - Fictibacillus macauensis ZFHKF-1